Urea degradation in Gloeothece citriformis (strain PCC 7424) (Cyanothece sp. (strain PCC 7424))

Class: Nitrogen metabolism

Sub-pathway: CO(2) and NH(3) from urea (urease route)
Step 1 of 1: Urease subunit gamma, gene ureA (PCC7424_4411), UniProt B7K906, EC 3.5.1.5
  urea + 2 H2O + H(+) = hydrogencarbonate + 2 NH4(+) [RHEA:20557]
  Location: Cytoplasm
  Evidence for the pathway: by sequence model
Step 1 of 1: Urease subunit beta, gene ureB (PCC7424_4412), UniProt B7K907, EC 3.5.1.5
  urea + 2 H2O + H(+) = hydrogencarbonate + 2 NH4(+) [RHEA:20557]
  Location: Cytoplasm
  Evidence for the pathway: by sequence model
Step 1 of 1: Urease subunit alpha, gene ureC (PCC7424_4417), UniProt B7K912, EC 3.5.1.5
  urea + 2 H2O + H(+) = hydrogencarbonate + 2 NH4(+) [RHEA:20557]
  Cofactors: Ni cation
  Location: Cytoplasm
  Evidence for the pathway: by sequence model
